Drug: Azidocillin sodium salt
KEGG drug D07484
Also called: InfectoBicillin H-Tabletten (TN); Longatren (TN)

Properties:
Formula: C16H16N5O4S. Na
Exact mass: 397.0821
Mol weight: 397.39

Efficacy:
Antibacterial, Cell wall biosynthesis inhibitor

Targets:
penicillin binding protein

Pathways of the targets:
Peptidoglycan biosynthesis (ko00550)

Interactions:
Drug interaction

Class:
Antibacterial
DG01710  beta-Lactam antibiotic
DG01713  Penicillin skeleton group
DG01480  Penicillin
DG01778  beta-Lactamase sensitive penicillin

Classification:
Anatomical Therapeutic Chemical (ATC) classification > J ANTIINFECTIVES FOR SYSTEMIC USE > J01 ANTIBACTERIALS FOR SYSTEMIC USE > J01C BETA-LACTAM ANTIBACTERIALS, PENICILLINS > J01CE Beta-lactamase sensitive penicillins > J01CE04 Azidocillin
Drug groups > Antibacterial > DG01710  beta-Lactam antibiotic > DG01713  Penicillin skeleton group > DG01480  Penicillin > DG00537  Azidocillin
Drug groups > Antibacterial > DG01778  beta-Lactamase sensitive penicillin > DG00537  Azidocillin
Antimicrobials > Antibacterials > Cell wall biosynthesis inhibitor, beta-lactam > beta-Lactamase sensitive penicillin

Comment:
ATC code: J01CE04
Chemical structure group: DG00537

Cross-references:
CAS: 35334-12-4
PubChem: 51091809
LigandBox: D07484
J-GLOBAL: J260.590B
